Enzyme: HSP90AA1
Organism: Homo sapiens
Modification: phosphorylation
Protein name: Heat shock protein HSP 90-alpha

Substrates and sites (the sources may list a subunit or partner of the modifying enzyme):
- FER: Tyr714 [SIGNOR; PMID 19159681]